peptide-O-fucosyltransferase
KEGG ortholog K03691
Symbol: POFUT1_2
EC: 2.4.1.221

Reactions catalysed
  GDP-L-fucose + [Protein]-L-serine <=> GDP + G13052 (R09295)

Pathways
  Other types of O-glycan biosynthesis (map00514)

Diseases
  Dowling-Degos disease (H00944)

Functional classification
  KEGG Orthology (KO) > Brite Hierarchies > Protein families: metabolism > Glycosyltransferases
  Enzymes > 2. Transferases > 2.4  Glycosyltransferases > 2.4.1  Hexosyltransferases > 2.4.1.221  peptide-O-fucosyltransferase
  Glycosyltransferases > O-Glycan biosynthesis > O-linked Fuc type
  Glycosyltransferase reactions [br08203.html] > Fucosyltransferase reactions

Genes in model organisms
  Homo sapiens (human): POFUT2, POFUT1
  Mus musculus (house mouse): Pofut1, Pofut2
  Drosophila melanogaster (fruit fly): O-fut1, O-fut2
  Caenorhabditis elegans (nematode): pfut-1, pad-2
  Arabidopsis thaliana (thale cress): AT1G17270, AT1G53770, AT5G50420
  Rattus norvegicus (rat): Pofut2, Pofut1
  Danio rerio (zebrafish): pofut1, pofut2
  Oryza sativa japonica (Japanese rice): 4343677

Cross-references
  GO: 0046922
  CAZy: GT65 GT68

References
  Wang Y et al. Modification of epidermal growth factor-like repeats with O-fucose. Molecular cloning and expression of a novel GDP-fucose protein O-fucosyltransferase. J Biol Chem 276:40338-45 (2001) doi:10.1074/jbc.M107849200
